Reaction: diphosphate + alpha-ketoglutaryl-diaminobutyryl-citryl-ethanolamine + H(+) + AMP = 2-oxoglutarate + ATP + diaminobutyryl-citryl-ethanolamine
Mass and charge balanced.
Compounds:
- diphosphate (MNXM11; chebi:33019), HO7P2, charge -3, SMILES [H]OP(=O)([O-])OP(=O)([O-])[O-]
- alpha-ketoglutaryl-diaminobutyryl-citryl-ethanolamine (MNXM13286; metacycM:CPD-12579), C17H23N3O12, charge -2, SMILES [NH3+]CCOC(=O)CC(O)(CC(=O)NCCC(C(=O)[O-])N1C(=O)CCC1(O)C(=O)[O-])C(=O)[O-]
- H(+) (MNXM1; mnx:PROTON), H, charge 1, SMILES [H+]
- AMP (MNXM728294; chebi:456215), C10H12N5O7P, charge -2, SMILES NC1=NC=NC2=C1N=CN2[C@@H]1O[C@H](COP(=O)([O-])[O-])[C@@H](O)[C@H]1O
- 2-oxoglutarate (MNXM1368744; chebi:16810), C5H4O5, charge -2, SMILES O=C([O-])CCC(=O)C(=O)[O-]
- ATP (MNXM3; chebi:30616), C10H12N5O13P3, charge -4, SMILES NC1=NC=NC2=C1N=CN2[C@@H]1O[C@H](COP(=O)([O-])OP(=O)([O-])OP(=O)([O-])[O-])[C@@H](O)[C@H]1O
- diaminobutyryl-citryl-ethanolamine (MNXM8538; metacycM:CPD-12578), C12H21N3O8, charge 0, SMILES [NH3+]CCOC(=O)CC(O)(CC(=O)NCCC([NH3+])C(=O)[O-])C(=O)[O-]

The same reaction in each source database:
- MetaCyc: diaminobutyryl-citryl-ethanolamine + ATP + 2-oxoglutarate => H+ + alpha-ketoglutaryl-diaminobutyryl-citryl-ethanolamine + AMP + diphosphate
- ModelSEED: ATP + 2-Oxoglutarate + diaminobutyryl-citryl-ethanolamine = PPi + AMP + 2 H+ + alpha-ketoglutaryl-diaminobutyryl-citryl-ethanolamine

Names: alpha-ketoglutaryl-diaminobutyryl-citryl-ethanolamine synthetase; RXN-11611.c
EC numbers: 6.3.2
Source identifiers: MetaCyc RXN-11611, ModelSEED rxn21989
MetaNetX MNXR117047
